ACCES syndrome
KEGG disease H02758
Category: Congenital malformation

ACCES syndrome is associated with a variable phenotype that includes aplasia cutis congenita and ectrodactyly as specific features. It has been reported that mutations in UBA2 cause this syndrome. UBA2 plays a key role in the post-translational modification of protein (SUMOylation). SUMOylation does not only target proteins for degradation, but is also involved in cell cycle regulation, subcellular trafficking, signal transduction, stress responses, and chromatin structure dynamics.

[Genes]
UBA2 (ubiquitin like modifier activating enzyme 2)

[Classification]
Human diseases in ICD-11 classification > 20 Developmental anomalies > Multiple developmental anomalies or syndromes > LD27  Syndromes with skin or mucosal anomalies as a major feature

[Cross-references]
ICD-11: LD27.Y
OMIM: 619959

[References]
Aerden M et al. Genotype-phenotype correlations of UBA2 mutations in patients with ectrodactyly. Eur J Med Genet 63:104009 (2020) doi:10.1016/j.ejmg.2020.104009
Marble M et al. Missense variant in UBA2 associated with aplasia cutis congenita, duane anomaly, hip dysplasia and other anomalies: A possible new disorder involving the  SUMOylation pathway. Am J Med Genet A 173:758-761 (2017) doi:10.1002/ajmg.a.38078
Schnur RE et al. UBA2 variants underlie a recognizable syndrome with variable aplasia cutis congenita and ectrodactyly. Genet Med 23:1624-1635 (2021) doi:10.1038/s41436-021-01182-1
